Regulon: L21_leader regulon
Species: Thermosipho melanesiensis BI429
Database: RegPrecise 3
Biological process: Ribosome biogenesis
Regulator family: RF00559
Regulog: L21_leader - Thermotogales
Regulator type: RNA regulatory element
Size: 6 genes in 1 operons
Method: comparative genomics reconstruction; positions are relative to the first gene's start codon

Regulated operons:
Operon rplU-ysxB-rpmA-ribU-rplM-rpsI
  Element: CTTAAGGTTATAGTC... at -95 (score 16.5)
  rplU (Tmel_1036): LSU ribosomal protein L21p
  ysxB (Tmel_1035): FIG139598: Potential ribosomal protein
  rpmA (Tmel_1034): LSU ribosomal protein L27p
  ribU (Tmel_1033): Substrate-specific component RibU of riboflavin ECF transporter
  rplM (Tmel_1032): LSU ribosomal protein L13p (L13Ae)
  rpsI (Tmel_1031): SSU ribosomal protein S9p (S16e)
